# Androstane derivatives

SwissLipids class SLM:000501252.
Parent class: Steroids and derivatives
ChEBI: CHEBI:50402
Subclasses: Seco-androstanes; Androstane sterols; Androstane steroid sulfates; Androstane esters
Lipid structures in the class: 1